CCL24
Organism: Homo sapiens
Protein name: C-C motif chemokine 24

Receptors in cell-cell communication lists:
- CCR3 (C-C chemokine receptor type 3): listed by Baccin 2019 (via LIANA), CellCall (via LIANA), CellChatDB (via LIANA), CellChatDB v2, CellPhoneDB (via LIANA), CellPhoneDB v5, CellTalkDB, Cellinker (via LIANA), ConnectomeDB2025, Guide to Pharmacology (via LIANA), ICELLNET (via LIANA), ICELLNET v2, Kirouac 2010 (via LIANA), LIANA consensus, LRdb, NicheNet v1, NicheNet v2, OmniPath ligrecextra, Pavlicev 2017, Qiao 2014, Ramilowski 2015, connectomeDB2020, iTALK; CCL signalling; secreted signaling; KEGG: hsa04060; Signaling by Chemokines; ligand-receptor; Chemokine: CC; secreted ligand; literature supported; stimulation; cytokine; PMID 24218476, 22633458, 10699158, 10488147, 15207250, 16339911, 12218106, 10733106, 16102831
- CCR2 (C-C chemokine receptor type 2): listed by Baccin 2019 (via LIANA), CellCall (via LIANA), CellPhoneDB (via LIANA), CellTalkDB, Cellinker (via LIANA), ConnectomeDB2025, Guide to Pharmacology (via LIANA), LIANA consensus, LRdb, NicheNet v1, NicheNet v2, OmniPath ligrecextra, Ramilowski 2015, connectomeDB2020, iTALK; secreted ligand; literature supported; inhibition; cytokine; PMID 15207250
- ACKR2 (Atypical chemokine receptor 2): listed by CellChatDB (via LIANA), CellChatDB v2, CellTalkDB, Cellinker (via LIANA), ICELLNET (via LIANA), ICELLNET v2, LIANA consensus, LRdb, NicheNet v2; CCL signalling; secreted signaling; Chemokine: CC; PMID 26740381, 22633458, 10699158